OR2T33 (olfactory receptor, family 2, subfamily T, member 33)
Signalling relations curated in SPIKE. Organism: Homo sapiens.

- Member of: Olfactory receptors-F2 (family)